Pathway figure: Lysophosphatidate (LPA) signaling pathway
Paper: Role of Adipose Tissue-Derived Autotaxin, Lysophosphatidate Signaling, and Inflammation in the Progression and Treatment of Breast Cancer. David N. Brindley, et al. Int J Mol Sci. 2020 Aug;21(16):5938. PMC7460696, F1
Candidate Homo sapiens genes, from OCR of the figure and alias matching: LPA, MAG, RHO

Caption: Overview of lysophosphatidate (LPA) signaling pathway. Extracellular LPA is produced from the enzymatic action of autotaxin (ATX) on lysophosphatidylcholine (LPC). LPA is degraded by lipid phosphate phosphatases (LPP)1–3 into inactive monoacylglycerol (MAG). LPA signals through at least six known G-protein coupled receptors (with three sub-units) to mediate its downstream cellular effects, which are dependents on the coupling and/or subunit type.
